Organism: Synechocystis sp. (strain ATCC 27184 / PCC 6803 / Kazusa)

Sub-pathway: L-histidine from 5-phospho-alpha-D-ribose 1-diphosphate
Step 1 of 9: ATP phosphoribosyltransferase, gene hisG (sll0900), UniProt Q55503, EC 2.4.2.17
  1-(5-phospho-beta-D-ribosyl)-ATP + diphosphate = 5-phospho-alpha-D-ribose 1-diphosphate + ATP [RHEA:18473]
  Location: Cytoplasm
Step 1 of 9: ATP phosphoribosyltransferase regulatory subunit, gene hisZ (slr1560), UniProt P74592
  Location: Cytoplasm
  Function: Required for the first step of histidine biosynthesis. May allow the feedback regulation of ATP phosphoribosyltransferase activity by histidine (By similarity).
Step 2 of 9: Histidine biosynthesis bifunctional protein HisIE, gene hisI (slr0608), UniProt P74755, EC 3.5.4.19, 3.6.1.31
  1-(5-phospho-beta-D-ribosyl)-ATP + H2O = 1-(5-phospho-beta-D-ribosyl)-5'-AMP + diphosphate + H(+) [RHEA:22828]
  1-(5-phospho-beta-D-ribosyl)-5'-AMP + H2O = 1-(5-phospho-beta-D-ribosyl)-5-[(5-phospho-beta-D-ribosylamino)methylideneamino]imidazole-4-carboxamide [RHEA:20049]
  Location: Cytoplasm
Step 3 of 9: Histidine biosynthesis bifunctional protein HisIE, gene hisI (slr0608), UniProt P74755, EC 3.5.4.19, 3.6.1.31
  1-(5-phospho-beta-D-ribosyl)-ATP + H2O = 1-(5-phospho-beta-D-ribosyl)-5'-AMP + diphosphate + H(+) [RHEA:22828]
  1-(5-phospho-beta-D-ribosyl)-5'-AMP + H2O = 1-(5-phospho-beta-D-ribosyl)-5-[(5-phospho-beta-D-ribosylamino)methylideneamino]imidazole-4-carboxamide [RHEA:20049]
  Location: Cytoplasm
Step 4 of 9: 1-(5-phosphoribosyl)-5-[(5-phosphoribosylamino)methylideneamino] imidazole-4-carboxamide isomerase, gene hisA (slr0652), UniProt P74561, EC 5.3.1.16
  1-(5-phospho-beta-D-ribosyl)-5-[(5-phospho-beta-D-ribosylamino)methylideneamino]imidazole-4-carboxamide = 5-[(5-phospho-1-deoxy-D-ribulos-1-ylimino)methylamino]-1-(5-phospho-beta-D-ribosyl)imidazole-4-carboxamide [RHEA:15469]
  Location: Cytoplasm
Step 5 of 9: Imidazole glycerol phosphate synthase subunit HisF, gene hisF (sll1893), UniProt P74106, EC 4.3.2.10
  5-[(5-phospho-1-deoxy-D-ribulos-1-ylimino)methylamino]-1-(5-phospho-beta-D-ribosyl)imidazole-4-carboxamide + L-glutamine = D-erythro-1-(imidazol-4-yl)glycerol 3-phosphate + 5-amino-1-(5-phospho-beta-D-ribosyl)imidazole-4-carboxamide + L-glutamate + H(+) [RHEA:24793]
  Location: Cytoplasm
Step 5 of 9: Imidazole glycerol phosphate synthase subunit HisH, gene hisH (slr0084), UniProt Q55805, EC 4.3.2.10, 3.5.1.2
  5-[(5-phospho-1-deoxy-D-ribulos-1-ylimino)methylamino]-1-(5-phospho-beta-D-ribosyl)imidazole-4-carboxamide + L-glutamine = D-erythro-1-(imidazol-4-yl)glycerol 3-phosphate + 5-amino-1-(5-phospho-beta-D-ribosyl)imidazole-4-carboxamide + L-glutamate + H(+) [RHEA:24793]
  L-glutamine + H2O = L-glutamate + NH4(+) [RHEA:15889]
  Location: Cytoplasm
  Function: IGPS catalyzes the conversion of PRFAR and glutamine to IGP, AICAR and glutamate. The HisH subunit catalyzes the hydrolysis of glutamine to glutamate and ammonia as part of the synthesis of IGP and AICAR. The resulting ammonia molecule is channeled to the active site of HisF (By similarity).
Step 6 of 9: Imidazoleglycerol-phosphate dehydratase, gene hisB (slr0500), UniProt P48054, EC 4.2.1.19
  D-erythro-1-(imidazol-4-yl)glycerol 3-phosphate = 3-(imidazol-4-yl)-2-oxopropyl phosphate + H2O [RHEA:11040]
  Location: Cytoplasm
  Evidence for the pathway: by sequence model
Step 7 of 9: Histidinol-phosphate aminotransferase, gene hisC (sll1958), UniProt P73807, EC 2.6.1.9
  L-histidinol phosphate + 2-oxoglutarate = 3-(imidazol-4-yl)-2-oxopropyl phosphate + L-glutamate [RHEA:23744]
  Cofactors: pyridoxal 5'-phosphate
Step 9 of 9: Histidinol dehydrogenase, gene hisD (slr1848), UniProt P73058, EC 1.1.1.23
  L-histidinol + 2 NAD(+) + H2O = L-histidine + 2 NADH + 3 H(+) [RHEA:20641]
  Cofactors: Zn(2+)
  Function: Catalyzes the sequential NAD-dependent oxidations of L-histidinol to L-histidinaldehyde and then to L-histidine.

Pathway: L-histidine biosynthesis (amino-acid biosynthesis) in Synechocystis sp. (strain ATCC 27184 / PCC 6803 / Kazusa).
